Organism: Escherichia coli K-12 MG1655
Source: ECMDB

Proteins
Anthranilate synthase component 1 (trpE, b1264, P00895); Anthranilate synthase component II (trpD, b1263, P00904); Tryptophan biosynthesis protein trpCF (trpC, b1262, P00909); Tryptophan synthase alpha chain (trpA, b1260, P0A877); Tryptophan synthase beta chain (trpB, b1261, P0A879); Tryptophanase (tnaA, b3708, P0A853)

Metabolites
N-(5-phosphoribosyl)-anthranilate; (1S,2R)-1-C-(indol-3-yl)glycerol 3-phosphate; 1-(2-Carboxyphenylamino)-1'-deoxyribulose-5'-phosphate; 2-Aminoacrylic acid; 2-Aminobenzoic acid; 2-Iminopropanoate; Acetyl-CoA; Ammonium; Carbon dioxide; Chorismate; Coenzyme A; D-Glyceraldehyde 3-phosphate; Hydrogen ion; Indole; L-Glutamate; L-Glutamine; L-Serine; L-Tryptophan; NAD; NADH; Phosphoribosyl pyrophosphate; Pyrophosphate; Pyruvic acid; Water

Reactions of these enzymes among the pathway's metabolites
1. 2-Aminobenzoic acid + Phosphoribosyl pyrophosphate => Pyrophosphate + N-(5-phosphoribosyl)-anthranilate; enzyme: Anthranilate synthase component II (trpD)
2. 1-(2-Carboxyphenylamino)-1'-deoxyribulose-5'-phosphate + Hydrogen Ion => Carbon dioxide + Water + (1S,2R)-1-C-(indol-3-yl)glycerol 3-phosphate; enzyme: Tryptophan biosynthesis protein trpCF (trpC)
3. (1S,2R)-1-C-(indol-3-yl)glycerol 3-phosphate => D-Glyceraldehyde 3-phosphate + Indole; enzyme: Tryptophan synthase alpha chain (trpA)
4. Indole + L-Serine => Water + L-Tryptophan (R00674; PMID 21988831); enzyme: Tryptophan synthase alpha chain (trpA), Tryptophan synthase beta chain (trpB)
5. L-Tryptophan => Hydrogen Ion + Indole + 2-Aminoacrylic acid; enzyme: Tryptophanase (tnaA)
6. L-Serine => Ammonium + Pyruvic acid (PMID 21988831); enzyme: Tryptophanase (tnaA)

Pathway: tryptophan metabolism II (PW001916)